Redox systems involved in microglia
Redox Regulation of Immunometabolism in Microglia Underpinning Diabetic Retinopathy. Luwei Cai, et al. Antioxidants (Basel). 2024 Apr;13(4). PMC11047590, F1

Redox systems involved in microglia. The NADPH Oxidase (NOX), thioredoxin (TRX), and nuclear factor E2-related factor 2 (NRF2) systems constitute the redox homeostasis of the microglia’s internal environment. NOX2 is the main source of ROS generation in microglia. It reduces oxygen molecules to O2− or H2O2 by single-electron reduction dependent on NADPH. TRX-associated proteins are disulfide reductases that regulate the cellular redox state. Induced by various oxidative stresses, the TRX system scavenges ROS in association with TRX-dependent peroxiredoxins. As an endogenous inhibitor of the TRX system, thioredoxin-interacting protein (TXNIP) is transferred to the mitochondria after induction by ROS produced by NOX2. It activates the inflammatory body NOD-like receptor thermal protein domain associated protein 3 (NLRP3) and induces microglia to release the proinflammatory mediator IL-1β. In the meantime, the activation of the Wnt/β-catenin signaling pathway down-regulates the expression of antioxidant enzymes in microglia, further aggravating cellular oxidative stress. The transcription factor NRF2 binds to Kelch-like ECH-associated protein 1 (KEAP1) in the resting state and is fixed in the cytoplasm. Stimulated by oxidative stress, it separates from KEAP1 and translocates into the nucleus, binds to antioxidant response elements (ARE), and regulates the transcription-induced expression of multiple antioxidant genes

Text mining of the figure suggests these Homo sapiens genes: RBX1, CUL3, KEAP1, TXNIP, CTNNB1, NLRP3, SLC7A11, GSS, PRX, GPX4
